EC 1.13.11.1: catechol 1,2-dioxygenase (BRENDA) (part 2 of 7)

Substrates and products:
- CatA2: no activity with 3-chlorocatechol; Burkholderia sp., Burkholderia sp. TH2 [Suzuki 2002]
- both intradiol and extradiol cleavage activities toward 3-substituted catechols; Pseudomonas putida, Pseudomonas putida C-1 [Nakai 1980]
- both intradiol and extradiol cleavage of 3-methylcatechol; Acinetobacter radioresistens [Briganti 1997]
- enzyme intermediates; Pseudomonas putida [Walsh 1983]
- extradiol cleavage in addition to intradiol fission at a ratio 1:14 with pyrocatechase I, not with pyrocatechase II; Pseudomonas sp., Pseudomonas sp. B 13 [Dorn 1978]
- extradiol cleavage of 3-methylcatechol, no substrate: 3-chlorocatechol, protocatechuic acid; Acinetobacter radioresistens [Briganti 2000]
- intradiol cleavage of 3- and 4-methylcatechol, but not extradiol cleavage of 3-methylcatechol; Rhodococcus erythropolis, Rhodococcus erythropolis AN-13 [Aoki 1984a]
- intradiol cleavage of 3-and 4-methylcatechol, no extradiol cleavage of 3-methylcatechol or 3-chlorocatechol, slight intradiol cleavage activity for 3- and 4-substituted halocatechols, CD-II shows no activity for 4-chlorocatechol, no substrate: protocatechuic acid; Arthrobacter sp., Arthrobacter sp. BA-5-17 [Murakami 1998]
- no activity with 3-chlorocatechol; Pseudomonas reinekei [Camara 2007]
- no activity with 4-sulfocatechol; Pseudomonas aeruginosa [Blasco 2008]
- no activity with vanillic acid; Pseudomonas putida, Pseudomonas putida N6 [Guzik 2011]
- no intradiol cleavage of 3- and 4-chlorocatechol or 4-fluorocatechol, no substrates: protocatechuic acid; Ralstonia sp., Ralstonia sp. Ba-0323 [Wang 2001]
- no substrates: 3,4-dihydroxybenzoate, 3-methoxy-4-hydroxybenzoate, 2,4-dihydroxybenzoate, 3,5-dihydroxybenzoate, 3,4,5-trihydroxybenzoate; Rhizobium leguminosarum, Rhizobium leguminosarum TA1 [Chen 1985]
- no substrates: 3-methylcatechol, isopropylcatechol; Aspergillus niger [Ninnekar 1981]
- no substrates: 4-nitrocatechol, alpha-chloro-3,4-dihydroxyacetophenone, 3,4-dihydroxyphenylacetic acid, 3,4-dihydroxycinnamic acid, protocatechuic acid, protoacatechualdehyde, pyrogallol; Acinetobacter calcoaceticus, Acinetobacter calcoaceticus ADP-96 [Patel 1976]
- no substrates: 4-nitrocatechol, protocatechuic acid, ratios of intradiol and extradiol cleavage activities for 3-methylcatechol and 3-methoxycatechol 22 : 4.3; Pseudomonas putida [Nakai 1988]
- no substrates: adrenolutine, p-aminocatechol, protocatechuic acid, 2,3-dihydroxybenzoic acid, 2,4-dihydroxybenzoic acid, trans-5,6-dihydroxycyclohexadiene, pyrogallol, dopa, homogentisic acid, gentisic acid; Pseudomonas fluorescens [Hayaishi 1963, Hayaishi 1957]
- poor or no activity with 3-methylcatechol, 4-methylcatechol, and 4-nitrocatechol; Acinetobacter sp., Acinetobacter sp. DS002 [Pandeeti 2011]
- poor substrates: 4-chloropyrocatechol, 3-methoxypyrocatechol; Rhodococcus rhodochrous, Rhodococcus rhodnii, Rhodococcus erythropolis, Rhodococcus rhodnii 135, Rhodococcus rhodochrous 89 [Solyanikova 1999]
- ratios of intradiol to extradiol activity of CD I and CD II 1000:120 and 100:3 respectively; Frateuria sp., Frateuria sp. ANA-18 [Aoki 1984b]
- substrate specificity, overview. No activity with 3-chlorocatechol, 4-chlorocatechol, 3,5-dichlorocatechol, 4,5-dichlorocatechol, and hydroquinone; Stenotrophomonas maltophilia, Stenotrophomonas maltophilia KB2 [Guzik 2013a]
- 1,2,3-trihydroxybenzene + O2 -> 2-hydroxymuconate; Nocardia sp. [Smith 1990]
- 1,2,4-benzenetriol + O2 -> ? (52% activity compared to catechol); Acinetobacter sp. Y64 [Lin 2015]
- 2,3-dihydroxybenzoic acid + O2 -> ?; Rhodococcus opacus [Matera 2010]
- 3,4,5,6-tetrachlorocatechol + O2 -> ?; Rhodococcus opacus [Matera 2010]
- 3,4-dihydroxybenzoic acid + O2 -> ?; Pseudomonas putida, Pseudomonas putida N6 [Guzik 2011]
- 3,4-dimethylcatechol + O2 -> 3,4-dimethyl-cis,cis-muconate (21% of activity with catechol); Rhodococcus rhodochrous, Rhodococcus rhodochrous N75 [Cha 2006]
- 3,5-dichlorocatechol + O2 -> ?; Rhodococcus opacus [Matera 2010]
- 3,5-dichlorocatechol + O2 -> ? (99.35% compared to the activity with catechol); Sphingobium scionense, Sphingobium scionense DSM 19371 [Muthu 2018]
- 3,5-dimethylcatechol + O2 -> 3,5-dimethyl-cis,cis-muconate (36% of activity with catechol); Rhodococcus rhodochrous, Rhodococcus rhodochrous N75 [Cha 2006]
- 3-butylcatechol + O2 -> 2-butylhexa-2,4-dienedioic acid (weak activity); Nocardia sp. [Smith 1990]
- 3-chlorocatechol + O2 -> 2-chloro-cis,cis-muconate; Cupriavidus necator, Pseudomonas aeruginosa [Sauret-Ignazi 1996, Blasco 2008]
- 3-chlorocatechol + O2 -> 2-chloro-cis,cis-muconate (1.7% activity compared to catechol); Rhodococcus opacus, Rhodococcus opacus 1CP [Matera 2010]
- 3-chlorocatechol + O2 -> 2-chloro-cis,cis-muconate (CatA1: 4.4% of the activity with catechol); Burkholderia sp., Burkholderia sp. TH2 [Suzuki 2002]
- 3-chlorocatechol + O2 -> 2-chloro-cis,cis-muconate (pyrocatechase II, in 3-chlorobenzoate-grown cells); Pseudomonas sp., Pseudomonas sp. B 13 [Dorn 1978]
- 3-chlorocatechol + O2 -> ?; Rhodococcus opacus [Subbotina 2016]
- 3-chloropyrocatechol + O2 -> ?; Rhodococcus rhodochrous, Rhodococcus rhodnii, Rhodococcus rhodnii 135, Rhodococcus rhodochrous 89 [Solyanikova 1999]
- 3-chloropyrocatechol + O2 -> ? (weak activity); Rhodococcus erythropolis [Solyanikova 1999]
- 3-ethylcatechol + O2 -> 2-ethyl-cis,cis-muconic acid; Nocardia sp. [Smith 1990]
- 3-ethylcatechol + O2 -> 2-ethyl-cis,cis-muconic acid (poor substrate); Pseudomonas putida [Pascal 1986]
- 3-isopropylcatechol + O2 -> 2-isopropyl-cis,cis-muconate; Acinetobacter calcoaceticus, Acinetobacter calcoaceticus ADP-96 [Patel 1976]
- 3-methylcatechol + O2 -> (2Z,4Z)-2-methylhexa-2,4-dienedioate; Acinetobacter calcoaceticus, Acinetobacter calcoaceticus ADP-96, Rhodococcus erythropolis, Rhodococcus erythropolis AN-13, Nocardia sp., Brevibacterium fuscum, Cupriavidus necator, Acinetobacter radioresistens, Rhodococcus rhodochrous, Rhodococcus rhodochrous NCIMB 13259, Arthrobacter sp., Arthrobacter sp. BA-5-17, Ralstonia sp., Ralstonia sp. Ba-0323, Pseudomonas reinekei [Patel 1976, Aoki 1984a, Smith 1990, Nakagawa 1963, Sauret-Ignazi 1996, Briganti 1997, Strachan 1998, Murakami 1998, Wang 2001, Briganti 2000, Camara 2007]
- 3-methylcatechol + O2 -> (2Z,4Z)-2-methylhexa-2,4-dienedioate (104% activity compared to catechol); Rhodococcus opacus, Rhodococcus opacus 1CP [Matera 2010]
- 3-methylcatechol + O2 -> (2Z,4Z)-2-methylhexa-2,4-dienedioate (117.4% compared to the activity with catechol); Sphingobium scionense, Sphingobium scionense DSM 19371 [Muthu 2018]
- 3-methylcatechol + O2 -> (2Z,4Z)-2-methylhexa-2,4-dienedioate (9.9% compared to the activity with catechol); Sphingobium scionense, Sphingobium scionense DSM 19371 [Muthu 2018]
- 3-methylcatechol + O2 -> (2Z,4Z)-2-methylhexa-2,4-dienedioate (poor substrate); Cutaneotrichosporon cutaneum, Cutaneotrichosporon cutaneum WY 2-2, Frateuria sp., Frateuria sp. ANA-18, Pseudomonas putida, Pseudomonas putida C-1 [Itoh 1981, Aoki 1984b, Nakai 1988, Nakai 1980]
- 3-methylcatechol + O2 -> (2Z,4Z)-2-methylhexa-2,4-dienedioate (the enzyme preferentially recognizes 4-substituted over 3-substituted catechols); Acinetobacter radioresistens, Acinetobacter radioresistens LMG S13 [Micalella 2011]
- 3-methylcatechol + O2 -> 2-methyl-cis,cis-muconate; Corynebacterium glutamicum [Shen 2004]
- 3-methylcatechol + O2 -> 2-methyl-cis,cis-muconate (10% of the activity with catechol); Pseudomonas aeruginosa, Pseudomonas aeruginosa TKU002 [Wang 2006]
- 3-methylcatechol + O2 -> 2-methyl-cis,cis-muconate (11.6% of the activity with catechol); Stenotrophomonas maltophilia, Stenotrophomonas maltophilia KB2 [Guzik 2013a]
- 3-methylcatechol + O2 -> 2-methyl-cis,cis-muconate (64% of activity with catechol); Rhodococcus rhodochrous, Rhodococcus rhodochrous N75 [Cha 2006]
- 3-methylcatechol + O2 -> 2-methyl-cis,cis-muconate (enzyme from aniline-grown cells: 74% of the activity with catechol, enzyme from L-malate-grown cells: 71% of the activity with catechol); Rhodococcus sp. [Matsumura 2004]
- 3-methylcatechol + O2 -> ?; Acinetobacter radioresistens, Acinetobacter radioresistens S13, Rhodococcus opacus, Rhodococcus opacus 1CP [Di Nardo 2009, Subbotina 2016]
- 3-methylcatechol + O2 -> ? (2% activity compared to catechol); Acinetobacter sp. Y64 [Lin 2015]
- 3-methylcatechol + O2 -> ? (assay at 60°C, pH 7.0); Geobacillus sp., Geobacillus sp. G27 [Giedraityte 2009]
- 3-methylcatechol + O2 -> ? (assay at pH 8.0, 30°C); Acinetobacter radioresistens, Acinetobacter radioresistens S13 [Caglio 2009]
- 3-methylpyrocatechol + O2 -> 2,3,5-trimethyl-cis-cis-muconate; Rhodococcus rhodochrous, Rhodococcus rhodnii, Rhodococcus erythropolis, Rhodococcus rhodnii 135, Rhodococcus rhodochrous 89 [Solyanikova 1999]
- 3-methylthiocatechol + O2 -> 2-methylthio-cis,cis-muconate (very poor substrate); Pseudomonas putida [Pascal 1986]
- 4,5-dichlorocatechol + O2 -> ?; Rhodococcus opacus [Matera 2010]
- 4,5-dichlorocatechol + O2 -> ? (assay at pH 8.0, 30°C); Acinetobacter radioresistens, Acinetobacter radioresistens S13 [Caglio 2009]
- 4,5-dichlorocatechol + O2 -> ? (the enzyme possesses only a quite rare capability to process 4,5-dichlorocatechol); Acinetobacter radioresistens, Acinetobacter radioresistens LMG S13 [Micalella 2011]
- 4,5-difluorocatechol + O2 -> 3,4-difluoro-cis-cis-muconate; Pseudomonas putida [Ridder 1998]
- 4-bromocatechol + O2 -> 3-bromo-cis-cis-muconate; Pseudomonas putida, Pseudomonas putida C-1 [Ridder 1998]
- 4-chloro-5-fluorocatechol + O2 -> ?; Pseudomonas putida [Ridder 1998]
- 4-chlorocatechol + O2 -> (2E,4Z)-3-chlorohexa-2,4-dienedioate; Candida tropicalis, Candida tropicalis HP 15, Cupriavidus necator, Pseudomonas putida, Pseudomonas putida C-1, Pseudomonas reinekei [Krug 1986, Sauret-Ignazi 1996, Ridder 1998, Camara 2007]
- 4-chlorocatechol + O2 -> (2E,4Z)-3-chlorohexa-2,4-dienedioate (11% of the activity with catechol); Pseudomonas aeruginosa, Pseudomonas aeruginosa TKU002 [Wang 2006]
- 4-chlorocatechol + O2 -> (2E,4Z)-3-chlorohexa-2,4-dienedioate (2.7% activity compared to catechol); Rhodococcus opacus, Rhodococcus opacus 1CP [Matera 2010]
- 4-chlorocatechol + O2 -> (2E,4Z)-3-chlorohexa-2,4-dienedioate (3.3% compared to the activity with catechol); Sphingobium scionense, Sphingobium scionense DSM 19371 [Muthu 2018]
- 4-chlorocatechol + O2 -> (2E,4Z)-3-chlorohexa-2,4-dienedioate (70% compared to the activity with catechol); Sphingobium scionense, Sphingobium scionense DSM 19371 [Muthu 2018]
- 4-chlorocatechol + O2 -> (2E,4Z)-3-chlorohexa-2,4-dienedioate (CatA1: 18.1% of the activity with catechol); Burkholderia sp., Burkholderia sp. TH2 [Suzuki 2002]
- 4-chlorocatechol + O2 -> (2E,4Z)-3-chlorohexa-2,4-dienedioate (CatA2: 2.5% of the activity with catechol); Burkholderia sp., Burkholderia sp. TH2 [Suzuki 2002]
- 4-chlorocatechol + O2 -> (2E,4Z)-3-chlorohexa-2,4-dienedioate (poor substrate); Pseudomonas putida [Nakai 1988]
- 4-chlorocatechol + O2 -> (2E,4Z)-3-chlorohexa-2,4-dienedioate (pyrocatechase II, in 3-chlorobenzoate-grown cells); Pseudomonas sp., Pseudomonas sp. B 13 [Dorn 1978]
- 4-chlorocatechol + O2 -> (2E,4Z)-3-chlorohexa-2,4-dienedioate (the enzyme preferentially recognizes 4-substituted over 3-substituted catechols); Acinetobacter radioresistens, Acinetobacter radioresistens LMG S13 [Micalella 2011]
- 4-chlorocatechol + O2 -> 4-chloro-cis,cis-muconate; Rhodococcus rhodochrous [Cha 2006]
- 4-chlorocatechol + O2 -> 4-chloro-cis,cis-muconate (28.05% of the activity compared to catechol); Cupriavidus campinensis, Cupriavidus campinensis BJ71 [Han 2020]
- 4-chlorocatechol + O2 -> 4-chlorocis,cis-muconate; Pseudomonas aeruginosa [Blasco 2008]
- 4-chlorocatechol + O2 -> ?; Acinetobacter radioresistens, Acinetobacter radioresistens S13, Rhodococcus opacus, Rhodococcus opacus 1CP [Di Nardo 2009, Subbotina 2016]
- 4-chlorocatechol + O2 -> ? (assay at pH 8.0, 30°C); Acinetobacter radioresistens, Acinetobacter radioresistens S13 [Caglio 2009]
- 4-ethylcatechol + O2 -> 4-ethyl-cis-cis-muconate (42% of activity with catechol); Rhodococcus rhodochrous [Cha 2006]
- 4-fluorocatechol + O2 -> 3-fluoro-cis,cis-muconate; Pseudomonas putida, Cupriavidus necator, Pseudomonas putida C-1 [Walsh 1983, Sauret-Ignazi 1996, Ridder 1998]
- 4-fluorocatechol + O2 -> 4-fluoro-cis,cis-muconate (65% of activity with catechol); Rhodococcus rhodochrous [Cha 2006]
- 4-hydroxybenzoic acid + O2 -> ?; Pseudomonas putida, Pseudomonas putida N6 [Guzik 2011]
- 4-iso-propylcatechol + O2 -> 4-isopropyl-cis,cis-muconate (23% of activity with catechol); Rhodococcus rhodochrous [Cha 2006]
- 4-methylcatechol + O2 -> (2Z,4Z)-3-methylhexa-2,4-dienedioate; Pseudomonas fluorescens, Aspergillus niger, Acinetobacter calcoaceticus, Acinetobacter calcoaceticus ADP-96, Pseudomonas putida, Rhodococcus erythropolis, Rhodococcus erythropolis AN-13, Rhizobium leguminosarum, Rhizobium leguminosarum TA1, Candida tropicalis, Candida tropicalis HP 15, Pseudomonas putida C-1, Brevibacterium fuscum, Cupriavidus necator, Acinetobacter radioresistens, Rhodococcus rhodochrous, Rhodococcus rhodochrous NCIMB 13259, Arthrobacter sp., Arthrobacter sp. BA-5-17, Ralstonia sp., Ralstonia sp. Ba-0323 [Hayaishi 1963, Ninnekar 1981, Patel 1976, Walsh 1983, Aoki 1984a, Chen 1985, Krug 1986, Nakai 1988, Nakai 1980, Nakagawa 1963, Sauret-Ignazi 1996, Briganti 1997, Ridder 1998, Strachan 1998, Murakami 1998, Wang 2001, Briganti 2000]
- 4-methylcatechol + O2 -> (2Z,4Z)-3-methylhexa-2,4-dienedioate (136.4% compared to the activity with catechol); Sphingobium scionense, Sphingobium scionense DSM 19371 [Muthu 2018]
- 4-methylcatechol + O2 -> (2Z,4Z)-3-methylhexa-2,4-dienedioate (18.2% compared to the activity with catechol); Sphingobium scionense, Sphingobium scionense DSM 19371 [Muthu 2018]
- 4-methylcatechol + O2 -> (2Z,4Z)-3-methylhexa-2,4-dienedioate (better substrate than catechol); Cutaneotrichosporon cutaneum, Cutaneotrichosporon cutaneum WY 2-2 [Itoh 1981]
- 4-methylcatechol + O2 -> (2Z,4Z)-3-methylhexa-2,4-dienedioate (free enzyme shows 1.5times the activity of immobilized enzyme); Nocardia sp. [Smith 1990]
- 4-methylcatechol + O2 -> (2Z,4Z)-3-methylhexa-2,4-dienedioate (poor substrate); Frateuria sp., Frateuria sp. ANA-18 [Aoki 1984b]
- 4-methylcatechol + O2 -> (2Z,4Z)-3-methylhexa-2,4-dienedioate (preferred substrate); Pseudomonas reinekei [Camara 2007]
- 4-methylcatechol + O2 -> 3-methyl-cis,cis-muconate; Corynebacterium glutamicum, Candida albicans, Candida albicans TL3 [Shen 2004, Tsai 2007]
- 4-methylcatechol + O2 -> 3-methyl-cis,cis-muconate (43% of the activity with catechol); Pseudomonas aeruginosa, Pseudomonas aeruginosa TKU002 [Wang 2006]
- 4-methylcatechol + O2 -> 3-methyl-cis,cis-muconate (76% of activity with catechol); Rhodococcus rhodochrous, Rhodococcus rhodochrous N75 [Cha 2006]
- 4-methylcatechol + O2 -> 3-methyl-cis,cis-muconate (CatA1: 39.5% of the activity with catechol); Burkholderia sp., Burkholderia sp. TH2 [Suzuki 2002]
- 4-methylcatechol + O2 -> 3-methyl-cis,cis-muconate (CatA2: 13.1% of the activity with catechol); Burkholderia sp., Burkholderia sp. TH2 [Suzuki 2002]
- 4-methylcatechol + O2 -> 3-methyl-cis,cis-muconate (enzyme from aniline-grown cells: 86% of the activity with catechol, enzyme from L-malate-grown cells: 87% of the activity with catechol); Rhodococcus sp. [Matsumura 2004]
- 4-methylcatechol + O2 -> 4-methyl-cis,cis-muconate (23.0% of the activity with catechol); Stenotrophomonas maltophilia, Stenotrophomonas maltophilia KB2 [Guzik 2013a]
- 4-methylcatechol + O2 -> 4-methyl-cis,cis-muconate (71.5% activity compared to catechol); Rhodococcus opacus [Matera 2010]
- 4-methylcatechol + O2 -> 4-methyl-cis,cis-muconate (90.12% of the activity compared to catechol); Cupriavidus campinensis, Cupriavidus campinensis BJ71 [Han 2020]
- 4-methylcatechol + O2 -> 4-methyl-cis,cis-muconate (the enzyme preferentially recognizes 4-substituted over 3-substituted catechols); Acinetobacter radioresistens, Acinetobacter radioresistens LMG S13 [Micalella 2011]
- 4-methylcatechol + O2 -> ?; Acinetobacter radioresistens, Acinetobacter radioresistens S13, Rhodococcus opacus, Rhodococcus opacus 1CP [Di Nardo 2009, Subbotina 2016]
- 4-methylcatechol + O2 -> ? (61% activity compared to catechol); Acinetobacter sp. Y64 [Lin 2015]
- 4-methylcatechol + O2 -> ? (assay at 60°C, pH 7.0); Geobacillus sp., Geobacillus sp. G27 [Giedraityte 2009]
- 4-methylcatechol + O2 -> ? (assay at pH 8.0, 30°C); Acinetobacter radioresistens, Acinetobacter radioresistens S13 [Caglio 2009]
- 4-methylpyrocatechol + O2 -> 2,4,5-trimethyl-cis-cis-muconate; Rhodococcus rhodochrous, Rhodococcus rhodnii, Rhodococcus erythropolis, Rhodococcus rhodnii 135, Rhodococcus rhodochrous 89 [Solyanikova 1999]
- 4-n-propylcatechol + O2 -> 4-n-propyl-cis,cis-muconate (17% of activity with catechol); Rhodococcus rhodochrous [Cha 2006]
- 4-nitrocatechol + O2 -> ? (80% activity compared to catechol); Acinetobacter sp. Y64 [Lin 2015]
- 4-tert-butylcatechol + O2 -> ? (assay at pH 8.0, 30°C); Acinetobacter radioresistens, Acinetobacter radioresistens S13 [Caglio 2009]
- benzene-1,2,4-triol + O2 -> ? (16% of the activity with catechol); Acinetobacter sp., Acinetobacter sp. DS002 [Pandeeti 2011]
- benzoate + O2 -> ?; Rhizobium leguminosarum [Chen 1990]
- benzoic acid + O2 -> ?; Pseudomonas putida [Guzik 2011]
- catechol + ? -> ?; Sphingobium xenophagum, Sphingobium xenophagum QYY [Gou 2009]
- catechol + O2 -> cis,cis-muconate; Pseudomonas fluorescens, Aspergillus niger, Acinetobacter calcoaceticus, Acinetobacter calcoaceticus ADP-96, Pseudomonas sp., Pseudomonas sp. B 13, Cutaneotrichosporon cutaneum, Cutaneotrichosporon cutaneum WY 2-2, Pseudomonas putida, Rhodococcus erythropolis, Rhodococcus erythropolis AN-13, Frateuria sp., Frateuria sp. ANA-18, Rhizobium leguminosarum, Rhizobium leguminosarum TA1, Candida tropicalis, Candida tropicalis HP 15, Candida maltosa, Pseudomonas putida C-1, Nocardia sp., Brevibacterium fuscum, Cupriavidus necator, Acinetobacter radioresistens, Rhodococcus rhodochrous, Rhodococcus rhodochrous NCIMB 13259, Arthrobacter sp., Arthrobacter sp. BA-5-17, Ralstonia sp., Ralstonia sp. Ba-0323, Corynebacterium glutamicum, Burkholderia sp., Burkholderia sp. TH2, Rhodococcus sp., Candida albicans, Candida albicans TL3, Arthrobacter citreus, Rhodococcus rhodochrous N75, Pseudomonas aeruginosa, Pseudomonas aeruginosa TKU002, Priestia megaterium, Pseudomonas reinekei, Acinetobacter radioresistens S13, Sphingobium scionense, Sphingobium scionense DSM 19371 [Hayaishi 1963, Hayaishi 1957, Ninnekar 1981, Patel 1976, Dorn 1978, Itoh 1981, Walsh 1983, Aoki 1984a, Aoki 1984b, Chen 1985, Pascal 1986, Krug 1986, Gomi 1988, Nakai 1988, Nakai 1980, Chen 1990, Smith 1990, Nakagawa 1963, Sauret-Ignazi 1996, Briganti 1997, Ridder 1998, Strachan 1998, Murakami 1998, Wang 2001, Briganti 2000]
- catechol + O2 -> cis,cis-muconate; further papers [Shen 2004, Suzuki 2002, Matsumura 2004, Tsai 2007, Karigar 2006, Cha 2006, Wang 2006, Leveau 2005, Bouknight 1975, Camara 2007, Di Nardo 2009, Muthu 2018]
- catechol + O2 -> cis,cis-muconate (100% activity); Rhodococcus opacus, Rhodococcus opacus 1CP [Matera 2010]
- catechol + O2 -> cis,cis-muconate (best substrate); Acinetobacter radioresistens, Acinetobacter radioresistens LMG S13, Stenotrophomonas maltophilia, Stenotrophomonas maltophilia KB2, Acinetobacter sp., Acinetobacter sp. DS002 [Micalella 2011, Guzik 2013a, Pandeeti 2011]
- catechol + O2 -> cis,cis-muconate (catechol binds to the Fe(III) as a dianion. Protonation of an endogenous tyrosinate ligand after it dissociates from the ferric center upon substrate binding); Acinetobacter sp. [Horsman 2005]
- catechol + O2 -> cis,cis-muconate (intradiol dioxygenase reaction); Escherichia coli [Brivio 2009]
- catechol + O2 -> cis,cis-muconate (intradiol, assay at 60°C, pH 7.0); Geobacillus sp., Geobacillus sp. G27 [Giedraityte 2009]
- catechol + O2 -> cis,cis-muconate (isozyme1 is able to function as lyophilized enzyme in a non-aqueous environment catalyzing the oxidation of catechol in n-hexane, overview); Pseudomonas putida [Sanakis 2003]
- catechol + O2 -> cis,cis-muconate (product: i.e. cis,cis-hexadienedioate or (2Z,4Z)-hexa-2,4-dienedioate); Pseudomonas aeruginosa [Blasco 2008]
- catechol + O2 -> cis,cis-muconic acid; Arthrobacter sp., Stenotrophomonas maltophilia, Stenotrophomonas maltophilia KB2 [Yoshikawa 1993, Guzik 2009]
- catechol + O2 -> cis-cis muconate (assay at pH 8.0, 30°C); Acinetobacter radioresistens [Caglio 2009]
- catechol + O2 => cis,cis-muconate; Alicycliphilus sp. BC [Weelink 2008]
- hydroxyquinol + O2 -> ? (i.e. 1,2,4-trihydroxy benzene); Rhodococcus opacus [Matera 2010]
- hydroxyquinol + O2 -> maleylacetic acid; Candida tropicalis, Candida tropicalis HP 15 [Krug 1986]
- hydroxyquinol + O2 -> maleylacetic acid (better substrate than catechol); Cutaneotrichosporon cutaneum, Cutaneotrichosporon cutaneum WY 2-2 [Itoh 1981]
- phenol + O2 -> ? (best substrate); Pseudomonas putida, Pseudomonas putida N6 [Guzik 2011]
- protocatechuate + O2 -> ? (i.e. 3,4-dihydroxybenzoate); Rhodococcus opacus [Matera 2010]
- pyrocatechol + O2 -> 2,5-dimethyl-cis-cis-muconate; Rhodococcus rhodochrous, Rhodococcus rhodnii, Rhodococcus erythropolis, Rhodococcus rhodnii 135, Rhodococcus rhodochrous 89 [Solyanikova 1999]
- pyrogallol + O2 -> ?; Rhodococcus opacus, Rhodococcus opacus 1CP [Subbotina 2016]
- pyrogallol + O2 -> alpha-hydroxymuconic acid; Rhodococcus erythropolis, Rhodococcus erythropolis AN-13, Brevibacterium fuscum, Rhodococcus sp. [Aoki 1984a, Nakagawa 1963, Matsumura 2004]
- pyrogallol + O2 -> alpha-hydroxymuconic acid (180% of the activity with catechol); Pseudomonas aeruginosa, Pseudomonas aeruginosa TKU002 [Wang 2006]
- pyrogallol + O2 -> alpha-hydroxymuconic acid (i.e.benzene-1,2,3-triol); Rhodococcus opacus, Rhodococcus opacus 1CP [Matera 2010]
- pyrogallol + O2 -> alpha-hydroxymuconic acid (poor substrate); Cutaneotrichosporon cutaneum, Cutaneotrichosporon cutaneum WY 2-2 [Itoh 1981]
- tetrachlorocatechol + O2 -> cis,cis-tetrachloromuconic acid; Cupriavidus necator [Sauret-Ignazi 1996]

References:
[Hayaishi 1963] Hayaishi, O. Direct oxygenation by O2. Oxygenases (1963), The Enzymes, 2nd Ed (Boyer, P. D. , Lardy, H. , Myrbäck, K. , eds. ), 8, 353-371.
[Hayaishi 1957] Hayaishi, O.; Katagiri, M.; Rothberg, S. Studies on oxygenases: pyrocatechase (1957), J. Biol. Chem., 229, 905-920.
[Ninnekar 1981] Ninnekar, H.Z.; Vaidyanathan, C.S. Catechol 1,2-dioxygenase from Aspergillus niger (1981), J. Indian Inst. Sci., 63C, 131-136.
[Patel 1976] Patel, R.N.; Hou, C.T.; Felix, A.; Lillard, M.O. Catechol 1,2-dioxygenase from Acinetobacter calcoaceticus: purification and properties (1976), J. Bacteriol., 127, 536-544.
[Dorn 1978] Dorn, E.; Knackmuss, H.J. Chemical structure and biodegradability of halogenated aromatic compounds. Two catechol 1,2-dioxygenases from a 3-chlorobenzoate-grown pseudomonad (1978), Biochem. J., 174, 73-84.
[Itoh 1981] Itoh, M. Characteristics of a new catechol 1,2-oxygenase from Trichosporon cutaneum WY 2-2 (1981), Agric. Biol. Chem., 45, 2787-2796.
[Walsh 1983] Walsh, T.A.; Ballou, D.P.; Mayer, R.; Que, L. Rapid reaction studies on the oxygenation reactions of catechol dioxygenase (1983), J. Biol. Chem., 258, 14422-14427.
[Aoki 1984a] Aoki, K.; Konohana, T.; Shinke, R.; Nishira, H. Purification and characterization of catechol 1,2-dioxygenase from aniline-assimilating Rhodococcus erythropolis AN-13 (1984), Agric. Biol. Chem., 48, 2087-2095.
[Aoki 1984b] Aoki, K.; Konohana, T.; Shinke, R.; Nishira, H. Two catechol 1,2-dioxygenases from aniline-assimilating bacterium, Frateuria species ANA-18 (1984), Agric. Biol. Chem., 48, 2097-2104.
[Chen 1985] Chen, Y.P.; Glenn, A.R.; Dilworth, M.J. Aromatic metabolism in Rhizobium trifolii: catechol 1,2-dioxygenase (1985), Arch. Microbiol., 141, 225-228.
[Pascal 1986] Pascal, R.A.; Huang, D.S. Reactions of 3-ethylcatechol and 3-(methylthio)catechol with catechol dioxygenases (1986), Arch. Biochem. Biophys., 248, 130-137.
[Krug 1986] Krug, M.; Straube, G. Degradation of phenolic compounds by the yeast Candida tropicalis HP 15. II. Some properties of the first two enzymes of the degradation pathway (1986), J. Basic Microbiol., 26, 271-281.
[Gomi 1988] Gomi, K.; Horiguchi, S. Purification and characterization of pyrocatechase from the catechol-assimilating yeast (1988), Agric. Biol. Chem., 52, 585-587.
[Nakai 1988] Nakai, C.; Nakazawa, T.; Nozaki, M. Purification and properties of catechol 1,2-dioxygenase (pyrocatechase) from Pseudomonas putida mt-2 in comparison with that from Pseudomonas arvilla C-1 (1988), Arch. Biochem. Biophys., 267, 701-713.
[Nakai 1980] Nakai, C.; Horiike, K.; Kuramitsu, S.; Kagamiyama, H.; Nozaki, M. Three isoenzymes of catechol 1,2-dioxygenase (pyrocatechase) alphaalpha, alphabeta, and betabeta from Pseudomonas arvilla C-1 (1980), J. Biol. Chem., 265, 660-665.
[Chen 1990] Chen, Y.P.; Lovell, C.R. Purification and properties of catechol 1,2-dioxygenase from Rhizobium leguminosarum biovar viceae USDA 2370 (1990), Appl. Environ. Microbiol., 56, 1971-1973.
[Smith 1990] Smith, M.R.; Ratledge, C.; Crook, S. Properties of cyanogen bromide-activated, agarose-immobilized catechol 1,2-dioxygenase from freeze-dried extracts of Nocardia sp. NCIB 10503 (1990), Enzyme Microb. Technol., 12, 945-949.
[Nakagawa 1963] Nakagawa, H.; Inoue, H.; Takeda, Y. Characteristics of catechol oxygenase from Brevibacterium fuscum (1963), J. Biochem., 54, 65-74.
[Sauret-Ignazi 1996] Sauret-Ignazi, G.; Gagnon, J.; Beguin, C.; Barrelle, M.; Markowicz, J.; Pelmont, J.; Toussaint, A. Characterization of a chromosomally encoded catechol 1,2-dioxygenase (E.C. 1.13.11.1) from Alcaligenes eutrophus CH34 (1996), Arch. Microbiol., 166, 42-50.
[Briganti 1997] Briganti, F.; Pessione, E.; Giunta, C.; Scozzafava, A. Purification, biochemical properties and substrate specificity of a catechol 1,2-dioxygenase from a phenol degrading Acinetobacter radioresistens (1997), FEBS Lett., 416, 61-64.
[Ridder 1998] Ridder, L.; Briganti, F.; Boersma, M.G.; Boeren, S.; Vis, E.H.; Scozzafava, A.; Veeger, C.; Rietjens, I.M.C.M. Quantitative structure/activity relationship for the rate of conversion of C4-substituted catechols by catechol-1,2-dioxygenase from Pseudomonas putida (arvilla) C1 (1998), Eur. J. Biochem., 257, 92-100.
[Strachan 1998] Strachan, P.D.; Freer, A.A.; Fewson, C.A. Purification and characterization of catechol 1,2-dioxygenase from Rhodococcus rhodochrous NCIMB 13259 and cloning and sequencing of its catA gene (1998), Biochem. J., 333, 741-747.
[Murakami 1998] Murakami, S.; Wang, C.L.; Naito, A.; Shinke, R.; Aoki, K. Purification and characterization of four catechol 1,2-dioxygenase isoenzymes from the benzamide-assimilating bacterium Arthrobacter species BA-5-17 (1998), Microbiol. Res., 153, 163-171.
[Solyanikova 1999] Solyanikova, I.P.; Golovlev, E.L.; Lisnyak, O.V.; Golovleva, L.A. Isolation and characterization of catechol 1,2-dioxygenases from Rhodococcus rhodnii strain 135 and Rhodococcus rhodochrous strain 89: comparison with analogous enzymes of the ordinary and modified ortho-cleavage pathways (1999), Biochemistry (Moscow), 64, 824-831.
[Wang 2001] Wang, C.L.; Takenaka, S.; Murakami, S.; Aoki, K. Production of catechol from benzoate by the wild strain Ralstonia species Ba-0323 and characterization of its catechol 1,2-dioxygenase (2001), Biosci. Biotechnol. Biochem., 65, 1957-1964.
[Briganti 2000] Briganti, F.; Pessione, E.; Giunta, C.; Mazzoli, R.; Scozzafava, A. Purification and catalytic properties of two catechol 1,2-dioxygenase isozymes from benzoate-grown cells of Acinetobacter radioresistens (2000), J. Protein Chem., 19, 709-716.
[Shen 2004] Shen, X.H.; Liu, Z.P.; Liu, S.J. Functional identification of the gene locus (ncg1231) and characterization of catechol 1,2-dioxygenase in Corynebacterium glutamicum (2004), Biotechnol. Lett., 26, 575-580.
[Yoshikawa 1993] Yoshikawa, N.; Ohta, K.; Mizuno, S.; Ohkishi, H. Production of cis,cis-muconic acid from benzoic acid (1993), BIOTECHNOL. BIOPROCESS ENG., 16, 131-147.
[Suzuki 2002] Suzuki, K.; Ichimura, A.; Ogawa, N.; Hasebe, A.; Miyashita, K. Differential expression of two catechol 1,2-dioxygenases in Burkholderia sp. strain TH2 (2002), J. Bacteriol., 184, 5714-5722.
[Matsumura 2004] Matsumura, E.; Ooi, S.; Murakami, S.; Takenaka, S.; Aoki, K. Constitutive synthesis, purification, and characterization of catechol 1,2-dioxygenase from the aniline-assimilating bacterium Rhodococcus sp. AN-22 (2004), J. Biosci. Bioeng., 98, 71-76.
[Tsai 2007] Tsai, S.C.; Li, Y.K. Purification and characterization of a catechol 1,2-dioxygenase from a phenol degrading Candida albicans TL3 (2007), Arch. Microbiol., 187, 199-206.
[Karigar 2006] Karigar, C.; Mahesh, A.; Nagenahalli, M.; Yun, D.J. Phenol degradation by immobilized cells of Arthrobacter citreus (2006), Biodegradation, 17, 47-55.
[Horsman 2005] Horsman, G.P.; Jirasek, A.; Vaillancourt, F.H.; Barbosa, C.J.; Jarzecki, A.A.; Xu, C.; Mekmouche, Y.; Spiro, T.G.; Lipscomb, J.D.; Blades, M.W.; Turner, R.F.; Eltis, L.D. Spectroscopic studies of the anaerobic enzyme-substrate complex of catechol 1,2-dioxygenase (2005), J. Am. Chem. Soc., 127, 16882-16891.
[Cha 2006] Cha, C. Catechol 1,2-dioxygenase from Rhodococcus rhodochrous N75 capable of metabolizing alkyl-substituted catechols (2006), J. Microbiol. Biotechnol., 16, 778-785.
[Wang 2006] Wang, C.; You, S.; Wang, S. Purification and characterization of a novel catechol 1,2-dioxygenase from Pseudomonas aeruginosa with benzoic acid as a carbon source (2006), Proc. Biochem., 41, 1594-1601.
[Leveau 2005] Leveau, J.H.; Lindow, S.E. Utilization of the plant hormone indole-3-acetic acid for growth by Pseudomonas putida strain 1290 (2005), Appl. Environ. Microbiol., 71, 2365-2371.
[Sanakis 2003] Sanakis, Y.; Mamma, D.; Christakopoulos, P.; Stamatis, H. Catechol 1,2-dioxygenase from Pseudomonas putida in organic media - an electron paramagnetic resonance study (2003), Int. J. Biol. Macromol., 33, 101-106.
[Bouknight 1975] Bouknight, R.R.; Sadoff, H.L. Tryptophan catabolism in Bacillus megaterium (1975), J. Bacteriol., 121, 70-76.
[Camara 2007] Camara, B.; Bielecki, P.; Kaminski, F.; dos Santos, V.M.; Plumeier, I.; Nikodem, P.; Pieper, D.H. A gene cluster involved in degradation of substituted salicylates via ortho cleavage in Pseudomonas sp. strain MT1 encodes enzymes specifically adapted for transformation of 4-methylcatechol and 3-methylmuconate (2007), J. Bacteriol., 189, 1664-1674.
[Blasco 2008] Blasco, R.; Ramos, J.L.; Wittich, R.M. Pseudomonas aeruginosa strain RW41 mineralizes 4-chlorobenzenesulfonate, the major polar by-product from DDT manufacturing (2008), Environ. Microbiol., 10, 1591-1600.
[Weelink 2008] Weelink, S.A.; Tan, N.C.; ten Broeke, H.; van den Kieboom, C.; van Doesburg, W.; Langenhoff, A.A.; Gerritse, J.; Junca, H.; Stams, A.J. Isolation and characterization of Alicycliphilus denitrificans strain BC, which grows on benzene with chlorate as the electron acceptor (2008), Appl. Environ. Microbiol., 74, 6672-6681.
[Giedraityte 2009] Giedraityte, G.; Kalediene, L. Catechol 1,2-dioxygenase from alpha-naphthol degrading thermophilic Geobacillus sp. strain: Purification and properties (2009), Cent. Eur. J. Biol., 4, 68-73.
[Caglio 2009] Caglio, R.; Valetti, F.; Caposio, P.; Gribaudo, G.; Pessione, E.; Giunta, C. Fine-tuning of catalytic properties of catechol 1,2-dioxygenase by active site tailoring (2009), ChemBioChem, 10, 1015-1024.
[Di Nardo 2009] Di Nardo, G.; Roggero, C.; Campolongo, S.; Valetti, F.; Trotta, F.; Gilardi, G. Catalytic properties of catechol 1,2-dioxygenase from Acinetobacter radioresistens S13 immobilized on nanosponges (2009), Dalton Trans., 33, 6507-6512.
[Brivio 2009] Brivio, M.; Schlosrich, J.; Ahmad, M.; Tolond, C.; Bugg, T.D. Investigation of acid-base catalysis in the extradiol and intradiol catechol dioxygenase reactions using a broad specificity mutant enzyme and model chemistry (2009), Org. Biomol. Chem., 7, 1368-1373.
[Gou 2009] Gou, M.; Qu, Y.; Zhou, J.; Li, A.; Salah Uddin, M. Characterization of catechol 1,2-dioxygenase from cell extracts of Sphingomonas xenophaga QYY (2009), Sci. China, Ser. B, Chem. Life Sci. Earth Sci., 52, 615-620.
[Guzik 2009] Guzik, U.; Gren, I.; Wojcieszynska, D.; Labuzek, S. Isolation and characterization of a novel strain of stenotrophomonas maltophilia possessing various dioxygenases for monocyclic hydrocarbon degradation (2009), Braz. J. Microbiol., 40, 285-291.
[Micalella 2011] Micalella, C.; Martignon, S.; Bruno, S.; Pioselli, B.; Caglio, R.; Valetti, F.; Pessione, E.; Giunta, C.; Rizzi, M. X-ray crystallography, mass spectrometry and single crystal microspectrophotometry: A multidisciplinary characterization of catechol 1,2 dioxygenase (2011), Biochim. Biophys. Acta, 1814, 817-823.
[Matera 2010] Matera, I.; Ferraroni, M.; Kolomytseva, M.; Golovleva, L.; Scozzafava, A.; Briganti, F. Catechol 1,2-dioxygenase from the Gram-positive Rhodococcus opacus 1CP: Quantitative structure/activity relationship and the crystal structures of native enzyme and catechols adducts (2010), J. Struct. Biol., 170, 548-564.
[Guzik 2013a] Guzik, U.; Hupert-Kocurek, K.; Sitnik, M.; Wojcieszynska, D. High activity catechol 1,2-dioxygenase from Stenotrophomonas maltophilia strain KB2 as a useful tool in cis,cis-muconic acid production (2013), Antonie van Leeuwenhoek, 103, 1297-1307.
[Pandeeti 2011] Pandeeti, E.V.; Siddavattam, D. Purification and characterization of catechol 1,2-dioxygenase from Acinetobacter sp. DS002 and cloning, sequencing of partial catA gene (2011), Indian J. Microbiol., 51, 312-318.
[Guzik 2011] Guzik, U.; Gren, I.; Hupert-Kocurek, K.; Wojcieszynska, D. Catechol 1,2-dioxygenase from the new aromatic compounds - degrading Pseudomonas putida strain N6 (2011), Int. Biodeter. Biodegrad., 65, 504-512.
[Subbotina 2016] Subbotina, N.; Kolomytseva, M.; Baskunov, B.; Golovlev, L. Catechol 1,2-dioxygenase induced in Rhodococcus opacus strain 1CP cultured in the presence of 3-hydroxybenzoate (2016), Microbiology (Russian Federation), 85, 638-641 .
[Lin 2015] Lin, J.; Milase, R.N. Purification and characterization of catechol 1,2-dioxygenase from Acinetobacter sp. Y64 strain and Escherichia coli transformants (2015), Protein J., 34, 421-433 .
[Muthu 2018] Muthu, M.; Ophir, Y.; Macdonald, L.J.; Vaidya, A.; Lloyd-Jones, G. Versatile catechol dioxygenases in Sphingobium scionense WP01T (2018), Antonie van Leeuwenhoek, 111, 2293-2301 .
[Han 2020] Han, L.; Chen, S.; Zhou, J. Expression and cloning of catA encoding a catechol 1,2-dioxygenase from the 2,4-D-degrading strain Cupriavidus campinensis BJ71 (2020), Prep. Biochem. Biotechnol., 50, 486-493 .